GSDME (deafness, autosomal dominant 5)
Signalling relations curated in SPIKE. Organism: Homo sapiens.

Upstream: CREB1 activates (+) GSDME by transcription regulation. CREB1 TF target genes [Sherman 2010, PMID 20864035]
Interacts with: PTN (IP) [PMID 16169070, 16713569]